FEZ1 (Homo sapiens): relations recorded in PhosphoSitePlus

FEZ1 has its phosphorylation controlled by MARK1 [PMID 27247180, 27251275, 28930676, 35172151]; MARK2 [PMID 27247180, 27251275, 28930676, 35172151]; MARK3 [PMID 27247180, 27251275, 28930676, 35172151].